Proanthocyanidin biosynthesis in the developing wheat seed coat investigated by chemical and RNA‐Seq analysis
Proanthocyanidin biosynthesis in the developing wheat seed coat investigated by chemical and RNA‐Seq analysis. Simon P. Vaughan, et al. Plant Direct. 2022 Oct;6(10):e453. PMC9554643, F1

Proanthocyanidin (PA) structure and biosynthesis. (a) Generalized structure of oligomeric PA. Subunits are (+)‐catechin (R1 = H, R2 = OH, R3 = H); (−)‐epicatechin (R1 = OH, R2 = H, R3 = H); (+)‐gallocatechin (R1 = H, R2 = OH, R3 = OH); (−)‐epigallocatechin (R1 = OH, R2 = H, R3 = OH). (b) Simplified biosynthetic pathway from phenylalanine to the terminal flavan‐3‐ol subunits. PAL, phenylalanine ammonia lyase; C4H, cinnamate 4‐hydroxylase; 4CL, 4‐coumaroyl coA ligase; CHS, chalcone synthase; CHI, chalcone isomerase; F3H, flavanone 3‐hydroxylase; F3′H, flavonoid 3′‐hydroxylase; F3′5′H, flavonoid 3′,5′‐hydroxylase; DFR, dihydroxyflavonoid 4‐reductase; ANS, anthocyanidin synthase; LDOX, leucoanthocyanidin dioxygenase; ANR, anthocyanidin reductase; LAR, leucoanthocyanidin reductase
